Signal transduction of ROS in inflammation
Engineered metallic hybrid nanozyme for advanced inflammatory disease therapy. Xueqian Xia, et al. Mater Today Bio. 2025 Dec;35(NA). PMC12681884, F2

Signal transduction of ROS in inflammation. ROS play a central role in modifying various signaling molecules to regulate inflammation. They influence multiple inflammatory signaling pathways, including the NLRP3 inflammasome pathway, NF-κB pathway, MAPK pathway, JAK/STAT pathway, and other pathways. (Created with BioRender.com)

Automatic matches of the figure's words to Homo sapiens gene names (unchecked): TNF, NLRP3, TXNIP
